Ligand: NS1619
Type: synthetic organic

Targets:
- KCa1.1 [KCNMA1] (activator, non-selective; pEC50 5.4; human; PMID 8137869, 7589189)
- KCa1.1 [Kcnma1] (activator; pEC50 4.5; rat; PMID 7589189)
- KCa5.1 [KCNU1] (activator, non-selective; human)